Protoporphyrin-IX biosynthesis in Coxiella burnetii (strain RSA 493 / Nine Mile phase I)

Class: Porphyrin-containing compound metabolism

Sub-pathway: 5-aminolevulinate from L-glutamyl-tRNA(Glu)
Step 1 of 2: Glutamyl-tRNA reductase, gene hemA (CBU_1966), UniProt P47846, EC 1.2.1.70
  (S)-4-amino-5-oxopentanoate + tRNA(Glu) + NADP(+) = L-glutamyl-tRNA(Glu) + NADPH + H(+) [RHEA:12344]
  Evidence for the pathway: by sequence model
Step 2 of 2: Glutamate-1-semialdehyde 2,1-aminomutase, gene hemL (CBU_1882), UniProt Q83AK3, EC 5.4.3.8
  (S)-4-amino-5-oxopentanoate = 5-aminolevulinate [RHEA:14265]
  Cofactors: pyridoxal 5'-phosphate
  Location: Cytoplasm
  Evidence for the pathway: by sequence model

Sub-pathway: coproporphyrinogen-III from 5-aminolevulinate
Step 2 of 4: Porphobilinogen deaminase, gene hemC (CBU_2074), UniProt Q83A37, EC 2.5.1.61
  4 porphobilinogen + H2O = hydroxymethylbilane + 4 NH4(+) [RHEA:13185]
  Cofactors: dipyrromethane
  Evidence for the pathway: by sequence model
Step 4 of 4: Uroporphyrinogen decarboxylase, gene hemE (CBU_0275), UniProt Q83EP0, EC 4.1.1.37
  uroporphyrinogen III + 4 H(+) = coproporphyrinogen III + 4 CO2 [RHEA:19865]
  Location: Cytoplasm
  Function: Catalyzes the decarboxylation of four acetate groups of uroporphyrinogen-III to yield coproporphyrinogen-III.
  Evidence for the pathway: by sequence model

Sub-pathway: protoporphyrinogen-IX from coproporphyrinogen-III (O2 route)
Step 1 of 1: Oxygen-dependent coproporphyrinogen-III oxidase, gene hemF (CBU_1729), UniProt Q83AZ6, EC 1.3.3.3
  coproporphyrinogen III + O2 + 2 H(+) = protoporphyrinogen IX + 2 CO2 + 2 H2O [RHEA:18257]
  Cofactors: a divalent metal cation
  Location: Cytoplasm
  Evidence for the pathway: by sequence model
